SynGO synapse annotation of Cbln2
Organism: Mus musculus
Type: Gene Ontology causal activity model
Rationale: Nrxn1/3 - Cbln1/2 trans-synaptic signaling complexes differentially control NMDA- and AMPA-receptors in different synapses in diverse neural circuits without regulating synapse or spine formation. The Neurexin alternative splicing site 4 (SS4) is critical to these signaling pathways. While no EM/STED imaging is shown for synaptic cleft localization of Cbln2, it can be inferred from presented electrophysiological assays (that included extensive genetic controls) and authors depict this in Figure 9. Note that high-resolution evidence for synaptic cleft localization of Cbln1 and Cbln3 has been shown by immunogold EM (PMID:19250438 Fig. 5, PMID:17331201 Fig. 6).. Experimental description: M&M: "The Cbln1 conditional KO and Cbln2 conditional/constitutive KO mouse lines were described in Seigneur and Südhof, 2017. SS4 +conditional knockin (cKI) mice of Nrxn1 and Nrxn3 were described previously (Aoto et al., 2013; Dai et al., 2019; Dai et al., 2021). All mice above were maintained on a mixed C57BL/6/SV129/CD1 (wild type) background."
Gene products: Cbln2

Annotated activities:
1. activity of Cbln2 [author statement without traceable support, electrophysiology assay, knockout: PMID 36205393]
   occurs in: synaptic cleft (part of glutamatergic synapse (part of hippocampal formation)) [PMID 36205393]
2. activity of Cbln2 [author statement without traceable support, electrophysiology assay, knockout: PMID 36205393]
   occurs in: synaptic cleft (part of glutamatergic synapse (part of cerebral cortex)) [PMID 36205393]